Organism: Homo sapiens
Source: CancerGeneCensus, translocation partner

Members (2):
AFF3, RUNX1T1

Category: KMT2A, RUNX1